Organism: Petrotoga mobilis (strain DSM 10674 / SJ95)

Sub-pathway: L-methionine from S-methyl-5-thio-alpha-D-ribose 1-phosphate
Step 1 of 6: Methylthioribose-1-phosphate isomerase, gene mtnA (Pmob_0810), UniProt A9BHC5, EC 5.3.1.23
  5-(methylsulfanyl)-alpha-D-ribose 1-phosphate = 5-(methylsulfanyl)-D-ribulose 1-phosphate [RHEA:19989]
  Evidence for the pathway: by sequence model

Pathway: L-methionine biosynthesis via salvage pathway (amino-acid biosynthesis) in Petrotoga mobilis (strain DSM 10674 / SJ95).
